APOE: pathway-derived functional interactions
Reactome functional interaction network. Organism: Homo sapiens.

APOE acts on and is acted on by [activation, catalysis, same complex, shared input] FAM20C.
APOE is acted on by [activation, same complex, shared input] APOC2.
APOE is acted on by [activation] APOA5, FAM20A, LDLRAP1, LIPC.
APOE is acted on by [catalysis, same complex, shared input] LDLR.
APOE is acted on by [catalysis] GPIHBP1, LPL, LRP1, LRP2, LRP8.
APOE is acted on by [expression control] EGR1, EP300, ESR1, FOS, GTF2B, HEY1, IRF1, MAX, NFYA, NFYB, PPARG, TAL1, USF1, USF2.
APOE is functionally linked, without direction, to [same complex, shared input] AGRN, APCS, APOA1, APOA2, APOA4, APOB, GPC1, GPC2, GPC3, GPC4, GPC5, GPC6, HSPG2, MSR1, SDC1, SDC2, SDC3, SDC4.
APOE is inhibited by (-) [inhibition, same complex, shared input] APOC3.